Reaction: NADH + acetophenone + NH4(+) = 1-phenylethylamine + NAD(+) + H2O
Mass and charge balanced.

The same reaction in each source database:
- MetaCyc: 1-phenylethylamine + H2O + NAD+ <=> acetophenone + ammonia + NADH + 2 H+

Names: secondary-alkyl amine dehydrogenase [NAD(P)(+)]
EC numbers: 1.4.1.28 (secondary-alkyl amine dehydrogenase [NAD(P)(+)])
Source identifiers: MetaCyc RXN-22959
MetaNetX MNXR199678
